DDAH2: pathway-derived functional interactions
Reactome functional interaction network. Organism: Homo sapiens.

- DDAH2 is acted on by [expression control] BCL3, FOSL1, HDAC2, JUN, SIN3A.